Caffeic aldehyde
KEGG compound C10945
Also called: 3,4-Dihydroxycinnamaldehyde; Caffeyl aldehyde

Properties
  Formula: C9H8O3
  Exact mass: 164.0473
  Mol weight: 164.16

Reactions
  Caffeic aldehyde + CoA + NADP+ <=> Caffeoyl-CoA + NADPH + H+ (R01941, EC 1.2.1.44)
  Caffeic aldehyde + NADPH + H+ <=> Caffeyl alcohol + NADP+ (R06571, EC 1.1.1.195)
  Caffeic aldehyde + S-Adenosyl-L-methionine <=> Coniferyl aldehyde + S-Adenosyl-L-homocysteine (R06574, EC 2.1.1.68)
  4-Hydroxycinnamyl aldehyde <=> Caffeic aldehyde (R06579, EC 1.14.13.-)

Pathways
  Phenylpropanoid biosynthesis (map00940)
  Biosynthesis of secondary metabolites (map01110)

Classification
  Phytochemical compounds > Phenylpropanoids > Monolignols > Caffeate derivatives

Cross-references
  PubChem: 13128
  ChEBI: 28323
  KNApSAcK: C00007511
  J-GLOBAL: J1.712.035B
